NUTF2 (Homo sapiens): relations recorded in Comparative Toxicogenomics Database
Gene-to-gene relations here were derived automatically, often by joining two papers through a shared chemical. They need not mean that one gene acts on the other.

NUTF2 has its expression controlled by FGF2 [PMID 37664457]; NOG [PMID 27188386].
NUTF2 is affected by Arsenic [PMID 25304211]; CGP 52608 [PMID 28238834]; Selenium [PMID 19244175]; Vitamin E [PMID 19244175]; aflatoxin B1 [PMID 27153756]; all-trans-retinoic acid [PMID 15498508, 23724009]; aristolochic acid A [PMID 33212167]; benzo[a]pyrene diol epoxide I [PMID 20018196]; bisphenol A [PMID 31675489, 37567409, 37664457]; bisphenol F [PMID 34186270]; cisplatin [PMID 27392435]; cobalt dichloride [PMID 19376846]; diazinon [PMID 22964155]; dorsomorphin [PMID 27188386]; doxorubicin [PMID 29803840]; hydrogen peroxide [PMID 21179406]; ivermectin [PMID 32959892]; microcystin RR [PMID 19111056]; tamibarotene [PMID 15498508]; theophylline [PMID 16083514]; valproic acid [PMID 23179753, 26272509, 27188386].
NUTF2 is in a complex with RORA.